A compound

Properties:
Formula: C20H20O5
Exact mass: 340.1311
Mol weight: 340.37

Classification:
Lipids > PK  Polyketides > PK12 Flavonoids > PK1205 Isoflavonoids
Phytochemical compounds > Flavonoids > Isoflavonoids > Isoflavanones

Name of this compound: 5-Deoxykievitone
KEGG compound C10418
Also called: (+/-)-5-Deoxykievitone

Cross-references:
CAS: 74161-24-3
PubChem: 12604
ChEBI: 63
LIPIDMAPS: LMPK12050458
KNApSAcK: C00002523
NIKKAJI: J2.773.186D
